Regulon: T-box(Val) regulon
Species: Herpetosiphon aurantiacus ATCC 23779
Database: RegPrecise 3
Biological process: Amino acid metabolism
Effector: Val-tRNA
Regulator family: RF00230
Regulog: T-box(Val) - Chloroflexia
Regulator type: RNA regulatory element
Size: 2 genes in 1 operons
Method: comparative genomics reconstruction; positions are relative to the first gene's start codon

Regulated operons:
Operon Haur_2856-valS
  Element: ACAAACGACGTTGAA... at -274 (score 116.9)
  Haur_2856: putative membrane protein.
  valS (Haur_2855): Valyl-tRNA synthetase (EC 6.1.1.9)
